bacteriorhodopsin
KEGG ortholog K04641
Symbol: bop

[Functional classification]
KEGG Orthology (KO) > Brite Hierarchies > Protein families: signaling and cellular processes > G protein-coupled receptors
G protein-coupled receptors > Others > Others > Bacterial rhodopsin

[Cross-references]
COG: COG5524
TC: 3.E.1.1

[References]
Seehra JS and Khorana HG. Bacteriorhodopsin precursor. Characterization and its integration into the purple membrane. J Biol Chem 259:4187-93 (1984) PMID:6706999
